Organism: Roseovarius nubinhibens ISM
Source: RegPrecise 3
Regulator type: RNA regulatory element
Size: 10 genes in 2 operons
Method: comparative genomics reconstruction; positions are relative to the first gene's start codon

Regulated operons:
- thiB-thiP-thiQ. Element: TGGAGACCTCGGGGT... at -150 (score 56). Genes: thiB (ISM_10586): Thiamin ABC transporter, substrate-binding component; thiP (ISM_10591): Thiamin ABC transporter, transmembrane component; thiQ (ISM_10596): Thiamin ABC transporter, ATPase component / Thiamine transport ATP-binding protein thiQ.
- thiC-thiO-thiS-thiG-thiE-thiF-thiD. Element: ATTGCACGCAGGGGG... at -223 (score 52.2). Genes: thiC (ISM_10621): Thiamin biosynthesis protein ThiC; thiO (ISM_10626): Glycine oxidase ThiO (EC 1.4.3.19); thiS (ISM_10631): Sulfur carrier protein ThiS; thiG (ISM_10636): Thiazole biosynthesis protein ThiG; thiE (ISM_10641): Thiamin-phosphate pyrophosphorylase (EC 2.5.1.3); thiF (ISM_10646): Thiamine biosynthesis protein ThiF; thiD (ISM_10651): Phosphomethylpyrimidine kinase (EC 2.7.4.7).

Regulon: TPP regulon
Biological process: Thiamine biosynthesis
Effector: Thiamine pyrophosphate
Regulator family: RF00059
Regulog: TPP - Rhodobacterales
